# TMEM167A
Organism: Homo sapiens
Protein name: Protein kish-A

Ligands in cell-cell communication lists:
- CD320 (CD320 antigen): listed by Cellinker (via LIANA), NicheNet v2
- KIR2DL5A (Killer cell immunoglobulin-like receptor 2DL5A): listed by Cellinker (via LIANA), NicheNet v2